Ortholog: deaminated glutathione amidase
KEGG ortholog K11206
Symbol: NIT1, ybeM
EC: 3.5.1.128

Reactions catalysed
* N-(4-Oxoglutaryl)-L-cysteinylglycine + H2O <=> 2-Oxoglutarate + Cys-Gly (R12024)

Diseases
* Brain small vessel disease (H00877)

Functional classification
* KEGG Orthology (KO) > Not Included in Pathway or Brite > Unclassified: metabolism > Enzymes with EC numbers
* Enzymes > 3. Hydrolases > 3.5  Acting on carbon-nitrogen bonds, other than peptide bonds > 3.5.1  In linear amides > 3.5.1.128  deaminated glutathione amidase

Genes in model organisms
* Homo sapiens (human): NIT1
* Mus musculus (house mouse): Nit1
* Drosophila melanogaster (fruit fly): NitFhit
* Caenorhabditis elegans (nematode): nft-1
* Saccharomyces cerevisiae (budding yeast): NIT2
* Arabidopsis thaliana (thale cress): AT4G08790
* Rattus norvegicus (rat): Nit1
* Danio rerio (zebrafish): nit1
* Schizosaccharomyces pombe (fission yeast): nit1
* Oryza sativa japonica (Japanese rice): 4352282
* Mycobacterium tuberculosis H37Rv: Rv0480c
* Pseudomonas aeruginosa PAO1: PA4475
* Synechocystis sp. PCC 6803: sll0601

Cross-references
* COG: COG0388
* GO: 0110050

References
* Peracchi A et al. Nit1 is a metabolite repair enzyme that hydrolyzes deaminated glutathione. Proc Natl Acad Sci U S A 114:E3233-E3242 (2017) doi:10.1073/pnas.1613736114
